OptFlux repository model iAK692: Uracil exchange
Organism: an organism that the file does not name
2 reactions.

1. Uracil transport via diffusion (extracellular to periplasm) (URAtex)
   uracil [cytosol] ⇌ uracil [extra_organism] Closed in the default model.

Boundary reactions, extra_organism, closed by default: uracil.